MNXR168932: reaction in the MetaNetX namespace

Reaction: a monoacyl-sn-glycero-3-phosphate (MNXM728510) + H2O (WATER) = a monoacylglycerol (MNXM733608) + phosphate (MNXM9)
Not balanced or not checked.
Compounds:
- a monoacyl-sn-glycero-3-phosphate (MNXM728510; chebi:77589), C3H5O6P*2, charge -2, SMILES [*]OC[C@H](COP(=O)([O-])[O-])O[*]
- H2O (WATER; mnx:WATER), H2O, charge 0, SMILES [H]O[H]
- a monoacylglycerol (MNXM733608; chebi:17408), C3H5O3*3, charge 0, SMILES [*]OCC(CO[*])O[*]
- phosphate (MNXM9; chebi:43474), HO4P, charge -2, SMILES [H]OP(=O)([O-])[O-]

The same reaction in each source database:
- Rhea 46736: a monoacyl-sn-glycero-3-phosphate + H2O = a monoacylglycerol + phosphate
